Succinate dehydrogenase complex subunit A (gene SDHA, UniProt Q0QF04, BMDBP00908)

Organism: Bos taurus
Type: enzyme
General function: Energy production and conversion

Associated metabolites:
FAD